Metabolic pathway of norethisterone derivatives and their conversion to ethinylestradiol
Venous Thromboembolism Risk Associated With Relugolix-estradiol-norethisterone Acetate Combination Therapy. Jonathan Douxfils, et al. J Endocr Soc. 2026 Feb;10(2). PMC12852993, F1

Metabolic pathway of norethisterone derivatives and their conversion to ethinylestradiol. This diagram illustrates the biosynthetic and metabolic transformations of 19-nortestosterone-derived progestins. NETA, highlighted in blue, is a widely used progestogen in hormonal therapies including in association with relugolix and estradiol. It undergoes partial hepatic conversion to EE, highlighted in red, a potent synthetic estrogen. The 500 µg NETA contained in the relugolix-CT association could theoretically correspond to an intake of 3 µg of EE [39]. Nevertheless, in a phase-1 study with relugolix-CT, circulating EE levels were below 2.5 pg/mL, which does not support a clinically significant impact on the total estrogenicity [6]. Reproduced from Shoupe et al [57].Abbreviations: EE, ethinylestradiol; NETA, norethisterone acetate; relugolix-CT, relugolix combined therapy
